3-Methyl-1-hydroxybutyl-TPP (cpd14698) in ModelSEED biochemistry

formula C17H27N4O8P2S, charge -1, mass 509.0; SMILES Cc1ncc(C[n+]2c(C(O)CC(C)C)sc(CCOP(=O)([O-])OP(=O)([O-])O)c2C)c(N)n1; InChIKey OZAWOYZVNPQFFO-UHFFFAOYSA-M

Synonyms: 3-Methyl-1-hydroxybutyl-ThPP

KEGG C15974; BiGG 3mhtpp

Formed in:
- TPP + H+ + 4MOP <=> CO2 + 3-Methyl-1-hydroxybutyl-TPP (rxn07432, EC 1.2.4.4)
Consumed in:
- Lipoamide + 3-Methyl-1-hydroxybutyl-TPP <=> TPP + H+ + S-(3-Methylbutanoyl)-dihydrolipoamide-E (rxn07433, EC 1.2.4.4)
- Lipoamide + 3-Methyl-1-hydroxybutyl-TPP <=> TPP + S-(3-Methylbutanoyl)-dihydrolipoamide (rxn35552)
- 3-Methyl-1-hydroxybutyl-TPP + Enzyme N6-(lipoyl)lysine <=> TPP + S-(3-Methylbutanoyl)-dihydrolipoamide-E (rxn39827)